 glutamyl-tRNA reductase (Glutamyl-tRNA reductase, hemA, UniProt P0A6X1)

Organism: Escherichia coli K-12
EC: 1.2.1.70
Copies in the complex: 2

Function
Involved in glutamyl-tRNA reductase activity. Catalyzes the NADPH-dependent reduction of glutamyl- tRNA(Glu) to glutamate 1-semialdehyde (GSA). In the absence of NADPH, exhibits substrate esterase activity, leading to the release of glutamate from tRNA.

Reactions catalysed
8 L-Glutamyl-tRNA(Glu) + 8 NADPH => 8 tRNA(Glu) + 8 NADP + 8 (S)-4-amino-5-oxopentanoate